EC 3.2.1.2: beta-amylase (BRENDA) (part 6 of 6)
Reaction: Hydrolysis of (1->4)-alpha-D-glucosidic linkages in polysaccharides so as to remove successive maltose units from the non-reducing ends of the chains

Protein in Phaffia rhodozyma CECT 1690: the perfect state of Phaffia rhodozyma [Diaz 2003]
Substrates and products in Phaffia rhodozyma CECT 1690: maltopentose + H2O -> ? (40% of the activity with starch, exo-acting enzyme, no production of glucose) [Diaz 2003]; maltotetraose + H2O -> ? (37% of the activity with starch, exo-acting enzyme, no production of glucose) [Diaz 2003]; cysteine, tryptophan and serine are essential amino acids for catalysis, not: maltotriose [Diaz 2003]; starch + H2O -> ? (highest activity, exo-acting enzyme, no production of glucose) [Diaz 2003]

Protein in Aspergillus terreus / Corynascus sepedonium / Debaryomyces sp. / Malbranchea cinnamomea / Saccharomyces cerevisiae / Saccharomyces sp. / Thermomyces lanuginosus / Trichosporon beigelii: studied in [Ray 2004]
Reaction and mechanism in Aspergillus terreus / Corynascus sepedonium / Debaryomyces sp. / Malbranchea cinnamomea / Saccharomyces cerevisiae / Saccharomyces sp. / Thermomyces lanuginosus / Trichosporon beigelii: (alpha-D-glucopyranosyl-(1-4))n-alpha-D-glucopyranose + H2O = (alpha-D-glucopyranosyl-(1-4))n-2-alpha-D-glucopyranose + alpha-D-glucopyranosyl-(1-4)-beta-D-glucopyranose (mode of action of the exo-amylase) [Ray 2004]
Natural substrates and products in Aspergillus terreus / Corynascus sepedonium / Debaryomyces sp. / Malbranchea cinnamomea / Saccharomyces cerevisiae / Saccharomyces sp. / Thermomyces lanuginosus / Trichosporon beigelii: starch + H2O -> ? [Ray 2004]
Substrates and products in Aspergillus terreus / Corynascus sepedonium / Debaryomyces sp. / Malbranchea cinnamomea / Saccharomyces cerevisiae / Saccharomyces sp. / Thermomyces lanuginosus / Trichosporon beigelii: starch + H2O -> ? (starch substrate of different sources, e.g. wheat, wheat bran, rice bran) [Ray 2004]
Source tissue in Aspergillus terreus / Corynascus sepedonium / Debaryomyces sp. / Malbranchea cinnamomea / Saccharomyces cerevisiae / Saccharomyces sp. / Thermomyces lanuginosus / Trichosporon beigelii: optimal cultivation conditions, overview [Ray 2004]

Protein in Eleusine coracana: studied in [Kolawole 2007]
Substrates and products in Eleusine coracana: starch + H2O -> maltose + ? [Kolawole 2007]
Inhibitors (-) in Eleusine coracana: 5,5'-dithiobis-(2-nitrobenzoic acid) (chemical modification of the exposed sulfhydryl groups in beta-amylase from unmalted seeds with 5,5'-dithiobis-(2-nitrobenzoic acid) results in loss of activity. In the beta-amylase from malted seed the 5,5'-dithiobis-(2-nitrobenzoic acid) chemical modification results in the increase in the KM from 2.81 to 4.14 mg/ml) [Kolawole 2007]; potassium ferricyanide (oxidation of the sulfhydryl groups of the enzyme from malted seed in presence of urea results in formation of a dimeric enzyme. The oxidative dimerization leads to inactivation of the enzyme) [Kolawole 2007]
Source tissue in Eleusine coracana: seed (malted and unmalted) [Kolawole 2007]

Protein in Camellia sinensis: studied in [Wang 2009]
Expression in Camellia sinensis: up-regulated (cold-stress treatment, 4°C for 24 h) [Wang 2009]
Source tissue in Camellia sinensis: leaf [Wang 2009]
Names used in Camellia sinensis: beta-amylase [Wang 2009]; Cs-COR018 [Wang 2009]

Protein in Secale cereale: studied in [French 1960]
Natural substrates and products in Secale cereale: germination markedly increases the beta-amylase [French 1960]
Substrates and products in Secale cereale: starch + H2O -> maltose + ? [French 1960]
Inhibitors (-) in Secale cereale: Cu2+ [French 1960]

Protein in Hordeum sp.: 17 Hordeum species, some with several suspecies, overview [Zhang 2004a]
Source tissue in Hordeum sp.: seed [Zhang 2004a]
pI in Hordeum sp.: 4.45-6.5 (detailed isoelectric focusing analysis of pI of different isozymes from 17 Hordeum species, some with several suspecies, four pattern groups, overview) [Zhang 2004a]
Thermal stability in Hordeum sp.: 57.5 °C (30 min, analysis of isozyme thermostability of different species and subspecies, overview) [Zhang 2004a]

Protein in Musa acuminata: Q3S4X4 (cv. Nanicao) [Oliveira do Nascimento 2006]
Substrates and products in Musa acuminata: alpha-glucan + H2O -> ? [Oliveira do Nascimento 2006]
Source tissue in Musa acuminata: fruit (banana beta-amylase activity is highly correlated to a decrease in starch, being primary up-regulated by de novo synthesis) [Oliveira do Nascimento 2006]
Cloning in Musa acuminata: expression in Escherichia coli [Oliveira do Nascimento 2006]

Protein in Pooideae: studied in [Minaya 2015]
Function in Pooideae: evolution (reconstruction of beta-amylase phylogeny. Evaluation of the evolutionary dynamics of the low-copy nuclear gene (LCNG) beta-amylase by testing for potential pseudogenization, paralogy, homeology, recombination, and phylogenetic incongruence within a broad representation of the main Pooideae lineages. Usage of beta-amylase phylogenetic signal to reconstruct the evolutionary history of the Pooid grasses. Phylogenetic relationships of 37 grass species (26% of the sampled species) highlight the frequent occurrence of non-treelike evolutionary events, so this LCNG should be used with caution as a phylogenetic marker. Poaceae cpDNA-ITS tree and beta-amylase phylogeny, detailed overview) [Minaya 2015]
Application in Pooideae: molecular biology (usage of beta-amylase phylogenetic signal to reconstruct the evolutionary history of the Pooid grasses. Phylogenetic relationships of 37 grass species (26% of the sampled species) highlight the frequent occurrence of non-treelike evolutionary events, so this LCNG should be used with caution as a phylogenetic marker) [Minaya 2015]
Names used in Pooideae: 1-4-alpha-glucan maltohydrolase [Minaya 2015]

Protein in Pyrus communis: studied in [Pech 1973]
Source tissue in Pyrus communis: pulp [Pech 1973]
Purification in Pyrus communis: partial [Pech 1973]

Protein in Syncephalastrum racemosum RR96: studied in [Ray 2004]
Natural substrates and products in Syncephalastrum racemosum RR96: starch + H2O -> ? [Ray 2004]
Substrates and products in Syncephalastrum racemosum RR96: starch + H2O -> ? (starch substrate of different sources, e.g. wheat, wheat bran, rice bran) [Ray 2004]

Protein in Hordeum vulgare subsp. spontaneum / Hordeum vulgare subsp. vulgare: studied in [Malysheva 2004]
Localisation in Hordeum vulgare subsp. spontaneum / Hordeum vulgare subsp. vulgare: germ plasm (cultivated, thermostable alleles/isozymes of the enzyme) [Malysheva 2004]
Source tissue in Hordeum vulgare subsp. spontaneum / Hordeum vulgare subsp. vulgare: seed (distribution of thermostable alleles/isozymes in worldwide seed collections, detailed overview) [Malysheva 2004]

Protein in Zea mays: studied in [Biazus 2007]
Source tissue in Zea mays: seed (malted) [Biazus 2007]
Purification in Zea mays: continuous extraction in a PEG/CaCl2 aqueous two-phase system. The best system for recovering the maize malt enzymes is with low vane rotation and flux rate and high free area of vane [Biazus 2007]

Protein in Paenibacillus polymyxa No. 72: No. 72 [Murao 1979]
Substrates and products in Paenibacillus polymyxa No. 72: starch + H2O -> maltose + ? (product: beta-maltose) [Murao 1979]

Protein in Priestia megaterium DSM 319: bamM (Q9RM92) (precursor; strain DSM319) [Lee 2001]
Substrates and products in Priestia megaterium DSM 319: starch + H2O -> maltose + ? [Lee 2001]

Protein in Halobacillus sp. LY9: isolated from soil sample from a salt lake obtained from Yuncheng, China [Li 2011]
Natural substrates and products in Halobacillus sp. LY9: maltose is the main product of soluble starch hydrolysis [Li 2011]

Protein in Halobacillus sp. LY4: studied in [Yu 2013]
Substrates and products in Halobacillus sp. LY4: starch + H2O -> maltose + ? (product: main product) [Yu 2013]

Organism in unnamed organism: Cadaba farinosa [Sagu 2016]; collected from Yagoua, a town of Mayo-Danay department, located in the Far North region, Cameroon [Sagu 2016]

Protein in Aspergillus nidulans 45: studied in [Chatterjee 1988]

Protein in Niallia circulans NCIMB 11033: P06547 [Yamashiro 2010]

References:
[French 1960] French, D. beta-Amylases (1960), The Enzymes, 2nd Ed (Boyer, P. D. , Lardy, H. , Myrbäck, K. , eds. ), 4, 345-368.
[Chatterjee 1988] Chatterjee, B.S.; Das, A. beta-Amylolytic activities of Emericella nidulans (Eidam) vuill (1988), Biotechnol. Lett., 10, 143-147.
[Murao 1979] Murao, S.; Ohyama, K.; Arai, M. beta-Amylases from Bacillus polymyxa No. 72 (1979), Agric. Biol. Chem., 43, 719-726.
[Pech 1973] Pech, J.C.; Bonneau, G.; Fallot, J. Purification partielle et proprietes des amylases de la poire (1973), Phytochemistry, 12, 299-305.
[Diaz 2003] Diaz, A.; Sieiro, C.; Villa, T.G. Production and partial characterization of a beta-amylase by Xanthophyllomyces dendrorhous (2003), Lett. Appl. Microbiol., 36, 203-207.
[Ray 2004] Ray, R.R. beta-Amylases from various fungal strains. A review (2004), Acta Microbiol. Immunol. Hung., 51, 85-95.
[Zhang 2004a] Zhang, W.; Kaneko, T.; Takeda, K. beta-Amylase variation in wild barley accessions (2004), Breed. Sci., 54, 41-49.
[Malysheva 2004] Malysheva, L.; Ganal, M.W.; Roeder, M.S. Evaluation of cultivated barley (Hordeum vulgare) germplasm for the presence of of beta-amylase (2004), Plant Breed., 123, 128-131.
[Lee 2001] Lee, J.S.; Wittchen, K.D.; Stahl, C.; Strey, J.; Meinhardt, F. Cloning, expression, and carbon catabolite repression of the bamM gene encoding beta-amylase of Bacillus megaterium DSM319 (2001), Appl. Microbiol. Biotechnol., 56, 205-211.
[Kolawole 2007] Kolawole, A.O.; Ajele, J.O. Possible functional roles of exposed sulfhydryl groups in malted and unmalted african finger millet seed (Eleusine coracana) beta-amylase (2007), Asian J. Biochem., 2, 415-420.
[Biazus 2007] Biazus, J.P.; Santana, J.C.; Souza, R.R.; Jordao, E.; Tambourgi, E.B. Continuous extraction of alpha- and beta-amylases from Zea mays malt in a PEG4000/CaCl2 ATPS (2007), J. Chromatogr. B, 858, 227-233.
[Oliveira do Nascimento 2006] Oliveira do Nascimento, J.R.; Vieira Junior, A.; Bassinello, P.Z.; Cordenunsi, B.R.; Mainardi, J.A.; Purgatto, E.; Lajolo, F.M. Beta-amylase expression and starch degradation during banana ripening (2006), Postharvest Biol. Technol., 40, 41-47.
[Wang 2009] Wang, L.; Li, X.; Zhao, Q.; Jing, S.; Chen, S.; Yuan, H. Identification of genes induced in response to low-temperature treatment in tea leaves (2009), Plant Mol. Biol. Rep., 27, 257-265.
[Li 2011] Li, X.; Yu, H. Extracellular production of beta-amylase by a halophilic isolate, Halobacillus sp. LY9 (2011), J. Ind. Microbiol. Biotechnol., 38, 1837-1843.
[Yamashiro 2010] Yamashiro, K.; Yokobori, S.; Koikeda, S.; Yamagishi, A. Improvement of Bacillus circulans beta-amylase activity attained using the ancestral mutation method (2010), Protein Eng. Des. Sel., 23, 519-528.
[Yu 2013] Yu, H.; Li, X. Characterization of extracellular beta-amylase and serine metalloprotease from a halophilic isolate, Halobacillus sp. LY4 (2013), J. Pure Appl. Microbiol., 7, 1515-1523.
[Sagu 2016] Sagu, S.; Nso, E.; Homann, T.; Kapseu, C.; Rawel, H. Isolation and purification of beta-amylase from stems of Cadaba farinosa and determination of its characteristics (2016), Curr. Top. Pept. Protein Res., 17, 21-35 .
[Minaya 2015] Minaya, M.; Diaz-Perez, A.; Mason-Gamer, R.; Pimentel, M.; Catalan, P. Evolution of the beta-amylase gene in the temperate grasses non-purifying selection, recombination, semiparalogy, homeology and phylogenetic signal (2015), Mol. Phylogenet. Evol., 91, 68-85 .